a (2E)-unsaturated fatty acyl-adenylate (cpd44872) in ModelSEED biochemistry

formula C13H14N5O8PR, charge -1; SMILES */C=C/C(=O)OP(=O)([O-])OC[C@H]1O[C@@H](n2cnc3c(N)ncnc32)[C@H](O)[C@@H]1O

MetaCyc 2E-Unsaturated-Fatty-Acyl-Adenylate

Formed in:
- ATP + 2,3-Ene acid <=> PPi + a (2E)-unsaturated fatty acyl-adenylate (rxn59850)
Consumed in:
- ACP + a (2E)-unsaturated fatty acyl-adenylate <=> AMP + H+ (rxn58128)